Organism: Homo sapiens

Regulation collected from pathway and interaction resources:
ERBIN (Erbin) acts on [this gene product] [DOMINO, ELM, HINT, HPRD, InnateDB, IntAct, Lit-BM-17, PDZBase, SPIKE; PMID 12047349, 11711544, 22889411, 24550280, 11821434, 16203728]
ATM (Serine-protein kinase ATM) acts on [this gene product] [SPIKE; PMID 17525332]
AR (Androgen receptor) regulates transcription of [this gene product] [HTRIdb; PMID 20610535]
Binding partners, no direction known: ATPAF2 [HINT, IntAct; PMID 25910212, 25416956, 31515488]; CDH1 [BioGRID, HINT, Lit-BM-17; PMID 12615965, 34591612, 25468996]; CDH5 [BioGRID, HINT, HPRD; PMID 12426320, 33961781]; DLG1 [HINT, IntAct; PMID 24550280, 30126976]; DSP [HPRD, SPIKE; PMID 12426320, 12047349]; GABARAP [HPRD, SPIKE; PMID 16169070]; PDZD2 [BioGRID, HPRD, InnateDB; PMID 12370826, 10896674]; PGAM1 [HPRD, SPIKE; PMID 16169070]; PSEN1 [DOMINO, HINT, HPRD, Lit-BM-17, MPPI, SPIKE; PMID 10092585, 10037471]; SCRIB [HINT, IntAct, Lit-BM-17; PMID 24550280, 30126976]; SCRIB [HINT, IntAct, Lit-BM-17; PMID 24550280, 30126976]

Intercellular roles and location: adhesion, intracellular, matrix adhesion, plasma membrane
NetPath pathways: Epidermal growth factor receptor (EGFR); Fibroblast growth factor-1 (FGF1); T Cell Receptor (TCR)

Target: PKP4
Identifier: Q99569
Protein name: Plakophilin-4